Pathway figure: Methylome-wide Sequencing Detects DNA Hypermethylation Distinguishing Indolent from Aggressive Prostate Cancer
Paper: Methylome-wide Sequencing Detects DNA Hypermethylation Distinguishing Indolent from Aggressive Prostate Cancer. Jeffrey M. Bhasin, et al. Cell Rep. ;13(10):2135-2146. PMC4684962, F5
Text mining of the figure suggests these Homo sapiens genes: SYBU, RAB27A, SNAP23, CLNS1A, C1QA, SIK3, MARK2, DNAL4, GEMIN4, NUF2, STX1B, SYT2, STX1A, PMF1, NDC80, VAMP2, ASIP, CNOT1, U2AF2, CAB39, TUBGCP6, RANGAP1, CNOT4, SF3A1, CKAP5, B9D2, NUMA1, SCNN1A, NUP62, SRSF11, NKAIN1, SDCCAG8, ATP1A1, SLC1A3, KSR1, NKAIN3, HNRNPC, NUP98, SRSF1, NAPA, TUBGCP2, CSTF3, U2AF1, AP1B1, NDE1, CEP41, NKD1, CREB3L2, GANAB, CLTC, AKAP9, CSNK1E, HNRNPR, CPSF2, SSU72, CDK5RAP2, CIB2, PRKX, DAAM2, MOGS, PRPF6, PDE4B, SCNN1D, NCKIPSD, DVL3, GATA2, WNT8B, EDN2, CLTCL1, SUFU, ADD1, ELK3, C3, TCF12, RAD52, EPS15, TBL1XR1, SLC9A1, PCK2, PPP2CB, SLC34A3, POLA2, PPP2R1A, SFRP1, ID2, IRF2, ARID1A, SMARCC1, ADORA2A, ADRA2C, NUMB, PRKACA, MCM3, HOMER2, STK11, MIA, DDX54, GNG3, DNM1, TBL1X, FANCI, TIPIN, TFE3, KHSRP, EDN1, RPA1, ITCH, ACVR2B, ACVRL1, EDNRA, FOXA3, PRKAR2A, TFRC, DRAP1, GNG4, ITPR1, XPA, PRKDC, CD72, SMARCA4, SIN3B, RICTOR, SMAD1, GNG12, PRKD1, GRB10, DDB2, BMPR2, SUPT5H, MAFF, AKT3, PIP5K1B, ITPR2, TGFB3, TADA2B, SMAD4, GNAI2, SDC1, CXCL6, GAA, YY1, APTX, NDUFS6, MTOR, AKT1, NDUFB11, KEAP1, ID4, RASAL2, INPP4B, ETV4, CEBPB, CXCL13, PIK3R5, DCHS1, TGFBRAP1, PI4KA, PTPRE, CD79B, ERBB2, NR2C2, CUL1, PSMD9, PML, PLA2G6, SPI1, IKBKB, ERC1, CAMK2G, NDUFB1, NDUFS8, NFE2L2, CELSR3, CELSR2, PCDH8, PPARD, PLCG1, CD247, REL, PLAUR, NDUFA3, PIKFYVE, IL6R, IL10RB, CTSB, ETS1, LIMK1, PDCL, PRNP, PIK3R2, NFKB1, NDUFB7, CDH24, ACOX3, CPT1C, FGF7, CAPN1, JAK1, PAG1, MED24, MED13L, SHC1, STAG2, ARHGEF7, ELMO1, IFNLR1, LCK, CD8B, SOCS4, MED13, TNFRSF18, ITGB5, LAMA2, UTRN, TOLLIP, PRKCH, ASAP2, STAG1, PARVA, NGFR, PDGFA, GRAP2, IL2RB, MED25, GPLD1, ARHGEF6, PGF, FGF17, MED16, MED26, LAMB2, ZYX, IGFBP2, PITPNA, EGR1, KDELR1, TESK1, CHGA, ARHGAP1, ITGAL, PMP22, ADAM17, TYROBP, ISG20, IFITM3, KDELR3, GGA3, FLNB, RHOBTB1, AATF, BCAR1, PTP4A3, ARFGAP3, KLKB1, POLR3A, ADAR, COL17A1, ITGAD, LRP8, MYH11, TRIO, STARD8, BID, ABL2, COLGALT1, PLOD1, PTPN12, LINGO1, LRP1, KALRN, NMT1, PLAT, GRIN3A, ACTG2, CGNL1, TUBA8, ARHGEF2, BRF2, APBB1, MKNK2, TUBA1C, EIF4E1B, TLR5, FAM13B, MYO1D, TLR9, MYH14

Caption: (A) Venn diagram showing the number of expressed genes (FPKM > 0.5 in 10% or more of TCGA samples) derived from the high grade DMRs and the shared DMRs. (B) Venn diagram showing the number of GO terms derived from the high grade DMR genes (1,921) and the shared DMR genes (4,820). (C) Network showing interactions in curated pathway databases among all expressed genes within ±2 kb of a high grade DMR that do not also contain shared DMRs. Gray nodes are query genes near DMRs. Colored nodes represent genes near DMRs that belong to statistically enriched GO term categories as labeled. Nodes are sized proportionally to their number of neighbors (degree). Genes near DMRs that do not participate in interactions based on the reference pathway databases have been omitted. See also for the shared DMR genes.
